Causal activity model. Organism: Danio rerio.

1. activity of wnt9b [mutant phenotype: DOI:10.4236/ajmb.2015.53006]
   is causally upstream of or within pharyngeal system development [mutant phenotype: DOI:10.4236/ajmb.2015.53006]

Gene products: wnt9b

Model: enabled by wnt9b Drer